OptFlux repository model iVW583: ATP maintanance
Organism: an organism that the file does not name
1 reaction.

1. ATP_main
   ATP -> ADP + PI  (cytoplasm)